Protocadherin alpha-6 (gene PCDHA6, UniProt Q9UN73, HMDBP07883, locus 5q31); also called PCDH-alpha-6

Organism: Homo sapiens
Location: Isoform 2:Secreted (Potential)
General function: Involved in calcium ion binding
Specific function: Potential calcium-dependent cell-adhesion protein. May be involved in the establishment and maintenance of specific neuronal connections in the brain
Domains: Cadherin (PF00028), Cadherin_2 (PF08266)

Associated metabolites
Calcium

Gene Ontology
Component: cell part; membrane; plasma membrane
Function: ion binding; cation binding; metal ion binding; binding; calcium ion binding
Process: cellular process; cell adhesion; cell-cell adhesion; homophilic cell adhesion

References
PMID 15489334, PMID 15372022, PMID 10380929